Protein glycosylation in Drosophila virilis (Fruit fly)

Class: Protein modification

Member: Dolichyl-P-Man:Man5GlcNAc2-PP-dolichol alpha-1,3-mannosyltransferase Alg3, gene l(2)not, UniProt Q24332, EC 2.4.1.258
  an alpha-D-Man-(1->2)-alpha-D-Man-(1->2)-alpha-D-Man-(1->3)-[alpha-D-Man-(1->6)]-beta-D-Man-(1->4)-beta-D-GlcNAc-(1->4)-alpha-D-GlcNAc-diphospho-di-trans,poly-cis-dolichol + a di-trans,poly-cis-dolichyl beta-D-mannosyl phosphate => an alpha-D-Man-(1->2)-alpha-D-Man-(1->2)-alpha-D-Man-(1->3)-[alpha-D-Man-(1->3)-alpha-D-Man-(1->6)]-beta-D-Man-(1->4)-beta-D-GlcNAc-(1->4)-alpha-D-GlcNAc-diphospho-di-trans,poly-cis-dolichol + a di-trans,poly-cis-dolichyl phosphate + H(+) [RHEA:29527]
  Location: Endoplasmic reticulum membrane; Multi-pass membrane protein
  Evidence for the pathway: by similarity
